RHEA:80927: prestrychnine + H(+) = isostrychnine + CO2 + H2O

Participants:
- prestrychnine [N-malonamoyl-Wieland-Gumlich aldehyde zwitterion]: CHEBI:231748; formula C22H24N2O5, charge 0; SMILES O=C([O-])CC(=O)N1c2ccccc2[C@@]23CC[NH+]4CC5=CCOC(O)[C@@H]([C@H]12)[C@H]5C[C@H]43
- H(+) [hydron]: CHEBI:15378; formula H, charge 1; SMILES [H+]
- isostrychnine [isostrychnine(1+)]: CHEBI:231753; formula C21H23N2O2, charge 1; SMILES O=C1CC=C2[C@H]3C[C@@H]4[NH+](CC[C@@]45c4ccccc4N1[C@@H]25)C/C3=C/CO
- CO2 [carbon dioxide]: CHEBI:16526; formula CO2, charge 0; SMILES O=C=O
- H2O [water]: CHEBI:15377; formula H2O, charge 0; SMILES O
Reaction SMILES (left to right): [H][C@]12C(O)OCC=C3C[NH+]4CC[C@@]5(C6=CC=CC=C6N(C(=O)CC(=O)[O-])[C@]51[H])[C@]4([H])C[C@@]32[H].[H+]>>O=C1CC=C2[C@H]3C[C@@H]4[NH+](CC[C@@]45C4=C(C=CC=C4)N1[C@@H]25)C/C3=C/CO.O=C=O.[H]O[H]
Status: approved, chemically balanced.
Cross-references: MetaCyc RXN-24558; KEGG R13337
Comment: This reaction can occur spontaneously.

Literature: PMID:35794473
